Putative scheme of the cellular metabolism in the hydrogen producing arachaeon T
Proteome Analyses of Hydrogen-producing Hyperthermophilic Archaeon Thermococcus onnurineus NA1 in Different One-carbon Substrate Culture Conditions. Yoon-Jung Moon, et al. Mol Cell Proteomics. 2012 Jun;11(6):M111.015420. PMC3433910, F1

A putative scheme of the cellular metabolism in the hydrogen producing arachaeon T. onnurineus NA1. A, glycolysis and gluconeogenesis. B, pyruvate degradation. C, pentose phosphate synthesis and carbon dioxide fixation. D, pseudo-TCA cycle. E, amino acid degradation and aldehyde metabolism. F, propionate utilization. Dashed lines or faint italic letters represent pathways or enzymes not yet experimentally validated in Thermococcales species. Each protein with its predicted function in ion or solute transport, or H2 evolution or consumption, is illustrated on the membrane. Blue, red, and gray indicate proteins expressed prominently during growth on formate, CO, and starch, respectively. Major metabolic proteins deduced from the annotatable coding sequences (CDSs) were categorized by their induction on different substrates: formate (blue), CO (red), and starch (black). Other enzymes of the Embden-Meyerhof-Parnas pathway are designated by purple text, although they were mainly induced during growth on starch. Enzymes involved in sulfur reduction or ATP synthesis are shown in green, irrespective of their substrate specificity. Most proteins identified in T. onnurineus NA1 are shared by other Thermococcales: NPSOR (TON_0129), NADH:polysulfide oxidoreductase; FNR (TON_0056), ferredoxin-NADP(+) reductase; braC-4 (TON_0162), branched chain amino acid transporter; CbiOQ (TON_0243), ABC-type cobalt transport system; FepBCD (TON_0296), ABC-type Fe3+-siderophore transporter; FbpABC (TON_0983 and TON_0985), ABC-type Fe3+ transporter; Pst (TON_1464 and TON_1551), hypothetical phosphate transporter; NhaC (TON_1517), Na+/H+ antiporter; MnhB (TON_1577), multisubunit Na+/H+ antiporter; AppABC/OppBCDF (TON_1764 and TON_1768), ABC-type dipeptide/oligopeptide transporter; MalEFGK (TON_1791 and TON_1795), ABC-type maltodextrin transporter; AAT, additional amino acid ABC transporter; Fdred, reduced ferredoxin; Fdox, oxidized ferredoxin. The abbreviations of all of the identified proteins are presented separately in and supplemental Table S1.

Possible Homo sapiens genes, matched automatically to the figure's text: APRT, PGP, AIP, PC, 100187907
